A compound

Properties:
Formula: C11H15NO2S
Exact mass: 225.0824
Mol weight: 225.31

Classification:
Pesticides > Pesticides > Insecticides > Carbamate insecticides

Name of this compound: Ethiofencarb
KEGG compound C18649

Cross-references:
CAS: 29973-13-5
PubChem: 124489323
ChEBI: 38483
